a (3R,8S)-3-hydroxy-8-methyldecanoyl-[acp] (cpd48475) in ModelSEED biochemistry

formula C25H46N3O10PR2S, charge 0; SMILES *[NH2+][C@@H](COP(=O)([O-])OCC(C)(C)[C@@H](O)C(=O)NCCC(=O)NCCSC(=O)C[C@H](O)CCCC[C@@H](C)CC)C(*)=O

Synonyms: a (3R,8S)-3-hydroxy-8-methyldecanoyl-[acyl-carrier protein]

MetaCyc 3-Hydroxy-8-Methyldecanoyl-ACPs

Consumed in:
- NADP + a (3R,8S)-3-hydroxy-8-methyldecanoyl-[acp] <=> NADPH + H+ + an (8S)-8-methyl-3-oxodecanoyl-[acp] (rxn57687)
- a (3R,8S)-3-hydroxy-8-methyldecanoyl-[acp] <=> H2O + a (2E,8S)-8-methyldec-2-enoyl-[acp] (rxn57968)